Organism: Streptococcus sanguinis (strain SK36)

Sub-pathway: D-ribose 5-phosphate from D-ribulose 5-phosphate (non-oxidative stage)
Step 1 of 1: Ribose-5-phosphate isomerase A, gene rpiA (SSA_1261), UniProt A3CNA9, EC 5.3.1.6
  aldehydo-D-ribose 5-phosphate = D-ribulose 5-phosphate [RHEA:14657]
  Function: Catalyzes the reversible conversion of ribose-5-phosphate to ribulose 5-phosphate.
  Evidence for the pathway: by sequence model

Pathway: pentose phosphate pathway (carbohydrate degradation) in Streptococcus sanguinis (strain SK36).
